Caption: Schematic diagram of local molecular signaling and brain function after acupuncture treatment. The peripheral mechanism (right) and central mechanism (left) after acupuncture treatment are illustrated. Acupuncture-induced ERK1/2 activation acts as a triggering molecule that induces multiple signaling transduction around the acupoint. These local signals are received by the peripheral nerve ending and then transmitted to the afferent sensory nervous tract. The brain regions of Sol and Cg are mainly involved in acupuncture-mediated brain functional connectivity, and these brain regions are functionally connected with variable brain regions of SC, MC, HIP, Insul, HyTH, SN, and RMg. These central signals might activate the descending inhibitory pathway that provokes the acupuncture effect. The solid line is the mechanism of the findings in this study, and the dotted line is the potential prediction mechanism. Cg cingulate cortex, Insul insular cortex, HIP hippocampus, HYTH hypothalamus, MC motor cortex, PAG periaqueductal grey, RMg raphe magnus nucleus, SC somatosensory cortex, SN substantia nigra, Sol nucleus of solitary tract, ST striatum, TH thalamus.
Paper: Peripheral ERK modulates acupuncture-induced brain neural activity and its functional connectivity. Ji-Yeun Park, et al. Sci Rep. 2021;11:5128. PMC7933175, F7
Pathway figure: Local molecular signaling and brain function after acupuncture treatment
